# FliA - Desulfovibrionales

Organism: Desulfovibrionales
Source: RegPrecise 3
Regulator type: Transcription factor
Genomes: Desulfovibrio desulfuricans G20 (12 genes); Desulfovibrio vulgaris Hildenborough (16 genes); Desulfovibrio vulgaris str. Miyazaki F (20 genes); Lawsonia intracellularis PHE/MN1-00 (6 genes); Desulfohalobium retbaense DSM 5692 (19 genes); Desulfovibrio desulfuricans subsp. desulfuricans str. ATCC 27774 (11 genes); Desulfomicrobium baculatum DSM 4028 (11 genes); Desulfovibrio salexigens DSM 2638 (11 genes); Desulfovibrio magneticus RS-1 (16 genes)
Most common sites: TAAAGTTC-(11)-TCCGATAC, TAAAGATG-(11)-GCCGATAA, TAAAGTGA-(11)-GTCGATAG, TAAAGTTC-(11)-GCCGATAA, TAATGTTT-(11)-GCCGTTAA, TAAAGTTC-(11)-ACCGATAA

Regulated gene orthologs, most conserved first:
- flgM (negative regulator of flagellin synthesis FlgM): 9 of 9 genomes (Dde_0638, DVU0523, DvMF_2585, LI0633, Dret_0600, Ddes_2005, Dbac_2373, Desal_1020, DMR_31460)
- fliS (Flagellar biosynthesis protein FliS): 8 of 9 genomes (Dde_1119, DVU0862, DvMF_2911, LI0210, Ddes_0529, Dbac_2387, Desal_1248, DMR_03970)
- fliD (Flagellar hook-associated protein FliD): 7 of 9 genomes (Dde_1120, DVU0863, DvMF_2912, LI0211, Dret_0633, Dbac_2386, DMR_03980)
- flaG (flagellin FlaG, putative): 4 of 9 genomes (Dde_1710, Dret_0632, Dbac_2431, DMR_45550)
- flaD (flagellin, putative): 3 of 9 genomes (Dde_1570, DVU2082, DvMF_2950)
- cheA-2 (chemotaxis protein CheA): 1 of 9 genomes (Dde_1577)
- motA-3 (flagellar motor protein MotA): 1 of 9 genomes (DVU2608)
- motB (Flagellar motor rotation protein MotB): 1 of 9 genomes (DVU2609)
- cheA-3 (chemotaxis protein CheA): 1 of 9 genomes (DVU2072)
- flgK (flagellar hook-associated protein FlgK, putative): 1 of 9 genomes (Dret_0602)
- flgL (flagellar hook-associated protein FlgL, putative): 1 of 9 genomes (Dret_0603)
- csrA (carbon storage regulator, CsrA): 1 of 9 genomes (Dret_0604)
- flgF (Flagellar basal-body rod protein FlgF): 1 of 9 genomes (Dret_0593)
- flgG (Flagellar basal-body rod protein FlgG): 1 of 9 genomes (Dret_0594)
- flgA (Flagellar basal-body P-ring formation protein FlgA): 1 of 9 genomes (Dret_0595)
- flgH (flagellar L-ring protein FlgH): 1 of 9 genomes (Dret_0596)
- flgI (flagellar P-ring protein FlgI): 1 of 9 genomes (Dret_0597)
- flgJ (Flagellar protein FlgJ [peptidoglycan hydrolase] (EC 3.2.1.-)): 1 of 9 genomes (Dret_0598)
- hag (flagellin domain protein): 1 of 9 genomes (DMR_03990)
- fliC (flagellin): 1 of 9 genomes (DMR_12500)

Biological process: Motility
Regulator family: Sigma70
